Organism: Rhizobium leguminosarum bv. trifolii (strain WSM1325)

Sub-pathway: biuret from cyanurate
Step 1 of 1: Cyanuric acid amidohydrolase, gene Rleg_6452, UniProt C6BAU4, EC 3.5.2.15
  cyanurate + H2O = 1-carboxybiuret + H(+) [RHEA:70363] PMID:28235873
  Regulation: Inhibited by barbituric acid.
  Function: Responsible for the hydrolysis of cyanuric acid, an intermediate formed during catabolism of s-triazine based compounds in herbicides such as atrazine and polymers such as melamine. Catalyzes the hydrolytic opening of the s-triazine ring of cyanuric acid (2,4,6-trihydroxy-s-triazine) to yield carbon dioxide and carboxybiuret, which spontaneously decarboxylates to biuret.
  Evidence for the pathway: by sequence model

Pathway: atrazine degradation (xenobiotic degradation) in Rhizobium leguminosarum bv. trifolii (strain WSM1325).
